5beta-pregnane-3beta,14beta-diol-20-one (cpd46774) in ModelSEED biochemistry

formula C21H34O3, charge 0, mass 334.498; SMILES CC(=O)[C@H]1CC[C@]2(O)[C@@H]3CC[C@@H]4C[C@@H](O)CC[C@]4(C)[C@H]3CC[C@]12C; InChIKey CIUZTBJZAMUYJU-DXNRTYHRSA-N

MetaCyc CPD-22587

Formed in:
- O2 + 3beta-Hydroxy-5beta-pregnane-20-one + Reduced flavin <=> H2O + H+ + Flavin + 5beta-pregnane-3beta,14beta-diol-20-one (rxn57816)
Consumed in:
- O2 + Reduced flavin + 5beta-pregnane-3beta,14beta-diol-20-one <=> H2O + H+ + Flavin + 3beta,14beta,21-trihydroxy-5beta-pregnane-20-one (rxn58097)